Biosynthesis of pyocyanine in Pseudomonas aeruginosa PAO1

Organism: Pseudomonas aeruginosa PAO1 (NCBI taxon 208964)
Biosynthetic class: other
Locus: AF005404.2
Annotation: completeness unknown, quality questionable.

Compounds
- pyocyanine: C13H10N2O, 210.0793 Da; SMILES CN1C2=CC=CC=C2N=C2C(=O)C=CC=C12; bioactivity: antibacterial, antifungal; database ids npatlas:NPA0489, pubchem:6817

Genes, in cluster order
- phzA (AAC64489.1): PhzA. predicted role: biosynthetic; domains phzB
- phzB (AAC64490.1): PhzB. predicted role: biosynthetic; domains phzB
- phzC (AAC64491.1): PhzC
- phzD (AAC64487.1): PhzD. predicted role: biosynthetic, additional
- phzE (AAC64488.1): PhzE. predicted role: biosynthetic, additional
- phzF (AAC64492.1): PhzF
- phzG (AAC64493.2): PhzG

References: PMID 11591691